Curated chemical-gene interactions, Comparative Toxicogenomics Database
Organism: Rattus norvegicus

Interactions in context:
- DPP4 protein results in increased cleavage of the compound (PMID 19188489)
- [DPP8 protein co-treated with DPP9 protein] results in increased cleavage of the compound (PMID 19188489)
- UAMC00132 inhibits the reaction [[DPP8 protein co-treated with DPP9 protein] results in increased cleavage of the compound] (PMID 19188489)

Compound: glycylproline 4-nitroanilide (MeSH C042892)
